Curated chemical-gene interactions, Comparative Toxicogenomics Database
Organism: Sus scrofa

Interactions in context:
- the compound inhibits the reaction [2,2',4,4'-tetrabromodiphenyl ether analog results in increased expression of and results in increased activity of CYP19A1 protein] (PMID 23146758)

Compound: Fadrozole (MeSH D017316)
